Target: ROMO1
Organism: Homo sapiens
Identifier: P60602
Protein name: Reactive oxygen species modulator 1

Regulation collected from pathway and interaction resources:
- HIF1A (Hypoxia-inducible factor 1-alpha) regulates transcription of ROMO1 [HTRIdb; PMID 19828020]

Intercellular roles and location: intracellular, transmembrane, transmembrane predicted
NetPath pathways: Tumor necrosis factor (TNF) alpha